Organism: Yersinia pestis bv. Antiqua (strain Nepal516)

Sub-pathway: CMP-3-deoxy-D-manno-octulosonate from 3-deoxy-D-manno-octulosonate and CTP
Step 1 of 1: 3-deoxy-manno-octulosonate cytidylyltransferase, gene kdsB (YPN_2577), UniProt Q1CGH5, EC 2.7.7.38
  3-deoxy-alpha-D-manno-oct-2-ulosonate + CTP = CMP-3-deoxy-beta-D-manno-octulosonate + diphosphate [RHEA:23448]
  Location: Cytoplasm
  Function: Activates KDO (a required 8-carbon sugar) for incorporation into bacterial lipopolysaccharide in Gram-negative bacteria.
  Evidence for the pathway: by sequence model

Pathway: CMP-3-deoxy-D-manno-octulosonate biosynthesis (nucleotide-sugar biosynthesis) in Yersinia pestis bv. Antiqua (strain Nepal516).
